MNXR103789: RE3104

Reaction: (8Z,11Z,14Z)-eicosatrienoyl-CoA (MNXM1104037) + NADP(+) (MNXM5) = (2E,8Z,11Z,14Z)-eicosatetraenoyl-CoA (MNXM165187) + H(+) (MNXM1) + NADPH (MNXM738702)
Mass and charge balanced.
Compounds:
- (8Z,11Z,14Z)-eicosatrienoyl-CoA (MNXM1104037; chebi:74264), C41H64N7O17P3S, charge -4, SMILES CCCCC/C=C\C/C=C\C/C=C\CCCCCCC(=O)SCCNC(=O)CCNC(=O)[C@H](O)C(C)(C)COP(=O)([O-])OP(=O)([O-])OC[C@H]1O[C@@H](N2C=NC3=C2N=CN=C3N)[C@H](O)[C@@H]1OP(=O)([O-])[O-]
- NADP(+) (MNXM5; chebi:58349), C21H25N7O17P3, charge -3, SMILES NC(=O)C1=CC=C[N+]([C@@H]2O[C@H](COP(=O)([O-])OP(=O)([O-])OC[C@H]3O[C@@H](N4C=NC5=C4N=CN=C5N)[C@H](OP(=O)([O-])[O-])[C@@H]3O)[C@@H](O)[C@H]2O)=C1
- (2E,8Z,11Z,14Z)-eicosatetraenoyl-CoA (MNXM165187; chebi:76412), C41H62N7O17P3S, charge -4, SMILES CCCCC/C=C\C/C=C\C/C=C\CCCC/C=C/C(=O)SCCNC(=O)CCNC(=O)[C@H](O)C(C)(C)COP(=O)([O-])OP(=O)([O-])OC[C@H]1O[C@@H](N2C=NC3=C2N=CN=C3N)[C@H](O)[C@@H]1OP(=O)([O-])[O-]
- H(+) (MNXM1; mnx:PROTON), H, charge 1, SMILES [H+]
- NADPH (MNXM738702; chebi:57783), C21H26N7O17P3, charge -4, SMILES NC(=O)C1=CN([C@@H]2O[C@H](COP(=O)([O-])OP(=O)([O-])OC[C@H]3O[C@@H](N4C=NC5=C4N=CN=C5N)[C@H](OP(=O)([O-])[O-])[C@@H]3O)[C@@H](O)[C@H]2O)C=CC1

The same reaction in each source database:
- BiGG RE3104C (RE3104): Nicotinamide adenine dinucleotide phosphate + Dihomo-gamma-linolenyl coenzyme A = H+ + Nicotinamide adenine dinucleotide phosphate - reduced + Trans-2-cis,cis,cis-8,11,14-eicosatetraenoyl-CoA
- BiGG RE3104R (RE3104): Nicotinamide adenine dinucleotide phosphate + Dihomo-gamma-linolenyl coenzyme A = H+ + Nicotinamide adenine dinucleotide phosphate - reduced + Trans-2-cis,cis,cis-8,11,14-eicosatetraenoyl-CoA
- Rhea 39319: (2E,8Z,11Z,14Z)-eicosatetraenoyl-CoA + NADPH + H(+) = (8Z,11Z,14Z)-eicosatrienoyl-CoA + NADP(+)
- VMH RE3104C: h + Nicotinamide adenine dinucleotide phosphate - reduced + trans-2-cis,cis,cis-8,11,14-eicosatetraenoyl-CoA => Nicotinamide adenine dinucleotide phosphate + dihomo-gamma-linolenyl coenzyme A
- VMH RE3104R: h + Nicotinamide adenine dinucleotide phosphate - reduced + trans-2-cis,cis,cis-8,11,14-eicosatetraenoyl-CoA => Nicotinamide adenine dinucleotide phosphate + dihomo-gamma-linolenyl coenzyme A
